AraC-type transcriptional regulator VqsM (vqsM, PA2227)

Organism: Pseudomonas aeruginosa PAO1
Location: Cytoplasmic
General function: regulation of transcription, DNA-templated, positive regulation of multi-organism process
Specific function: DNA binding, sequence-specific DNA binding transcription factor activity, sequence-specific DNA binding

Gene Ontology:
Function: DNA binding; sequence-specific DNA binding transcription factor activity; sequence-specific DNA binding
Process: regulation of transcription, DNA-templated; positive regulation of multi-organism process